HX 630
Acanthochitona crinita, Comparative Toxicogenomics Database, MeSH C422175

HX 630 results in increased activity of protein:
- RXR (PMID 30639747)

Interactions in context:
- HX 630 results in increased activity of [RAR protein binds to RXR protein] (PMID 30639747)

Effects on cell and tissue processes:
- [HX 630 results in increased activity of [RAR protein binds to RXR protein]] which results in increased negative regulation of DNA-templated transcription, in COS Cells (PMID 30639747)
- [HX 630 results in increased activity of RXR protein] which results in increased positive regulation of DNA-templated transcription, in COS Cells (PMID 30639747)
